ABCC4 (Homo sapiens): relations recorded in Recon X
These relations were computed from reaction records, so a cited paper may support only one of the underlying steps.

ABCC4 catalyses a step that follows the step catalysed by ADCY1 [PMID 1427768, 7860067, 7959689, 8076676, 10481931, 11299302 and 12 more]; ADCY10 [PMID 1427768, 7860067, 7959689, 8076676, 10481931, 11299302 and 12 more]; ADCY3 [PMID 1427768, 7860067, 7959689, 8076676, 10481931, 11299302 and 12 more]; ADCY4 [PMID 1427768, 7860067, 7959689, 8076676, 10481931, 11299302 and 12 more]; ADCY5 [PMID 1427768, 7860067, 7959689, 8076676, 10481931, 11299302 and 12 more]; ADCY6 [PMID 1427768, 7860067, 7959689, 8076676, 10481931, 11299302 and 12 more]; ADCY7 [PMID 1427768, 7860067, 7959689, 8076676, 10481931, 11299302 and 12 more]; ADCY9 [PMID 1427768, 7860067, 7959689, 8076676, 10481931, 11299302 and 12 more]; CBR1 [PMID 8740524, 9740676, 11447229, 12637526, 12835412]; GUCY1A1 [PMID 1352257, 7601467, 7761400, 7777544, 7954658, 8838319 and 17 more]; GUCY1A2 [PMID 1352257, 7601467, 7761400, 7777544, 7954658, 8838319 and 13 more]; GUCY1B1 [PMID 1352257, 7601467, 7761400, 7777544, 7954658, 8838319 and 15 more]; GUCY1B2 [PMID 1352257, 7601467, 7761400, 7777544, 7954658, 8838319 and 13 more]; GUCY2C [PMID 1352257, 7601467, 7761400, 7777544, 7954658, 8838319 and 13 more]; GUCY2D [PMID 1352257, 7601467, 7761400, 7777544, 7954658, 8838319 and 13 more]; GUCY2F [PMID 1352257, 7601467, 7761400, 7777544, 7954658, 8838319 and 13 more]; NPR1 [PMID 1352257, 7601467, 7761400, 7777544, 7954658, 8838319 and 13 more]; SLCO1A2 [PMID 8787677, 9007731, 9334206, 11447229, 12507753, 12637526 and 1 more]; SLCO1B1 [PMID 9007731, 9334206, 11447229, 12507753, 12637526, 12835412 and 3 more]; SLCO1C1 [PMID 9007731, 9334206, 11447229, 12507753, 12637526, 12835412]; SLCO2A1 [PMID 8787677, 9334206, 11447229, 12507753, 12637526, 12835412]; SLCO3A1 [PMID 8787677, 9334206, 11447229, 12507753, 12637526, 12835412]; SLCO4A1 [PMID 8787677, 9007731, 9334206, 11447229, 12507753, 12637526 and 1 more].
ABCC4 catalyses a step that precedes the step catalysed by SLCO1A2 [PMID 8787677, 9007731, 9334206, 11447229, 12507753, 12637526 and 1 more]; SLCO1B1 [PMID 9007731, 9334206, 11447229, 12507753, 12637526, 12835412]; SLCO1C1 [PMID 9007731, 9334206, 11447229, 12507753, 12637526, 12835412]; SLCO2A1 [PMID 8787677, 9334206, 11447229, 12507753, 12637526, 12835412]; SLCO3A1 [PMID 8787677, 9334206, 11447229, 12507753, 12637526, 12835412]; SLCO4A1 [PMID 8787677, 9007731, 9334206, 11447229, 12507753, 12637526 and 1 more].
ABCC4 controls transport of the chemical 17beta-estradiol 3-glucosiduronic acid [PMID 11447229, 12637526, 12835412]; 3',5'-cyclic AMP(1-) [PMID 11447229, 12637526, 12835412, 14507663, 15631998]; 3',5'-cyclic GMP(1-) [PMID 11447229, 12637526, 12835412, 14507663, 15631998]; prostaglandin E1(1-) [PMID 11447229, 12637526, 12835412]; prostaglandin E2(1-) [PMID 11447229, 12637526, 12835412].